THBS4: pathway-derived functional interactions
Reactome functional interaction network. Organism: Homo sapiens.

- THBS4 is functionally linked, without direction, to [same complex, shared input] PDGFA, PDGFB.